Pathway: pyridoxal 5'-phosphate salvage
Organism: Blochmanniella floridana

Class: Cofactor metabolism

Sub-pathway: pyridoxal 5'-phosphate from pyridoxamine 5'-phosphate
Step 1 of 1: Pyridoxine/pyridoxamine 5'-phosphate oxidase, gene pdxH (Bfl370), UniProt Q7VR53, EC 1.4.3.5
  pyridoxamine 5'-phosphate + O2 + H2O = pyridoxal 5'-phosphate + H2O2 + NH4(+) [RHEA:15817]
  pyridoxine 5'-phosphate + O2 = pyridoxal 5'-phosphate + H2O2 [RHEA:15149]
  Cofactors: FMN
  Function: Catalyzes the oxidation of either pyridoxine 5'-phosphate (PNP) or pyridoxamine 5'-phosphate (PMP) into pyridoxal 5'-phosphate (PLP).
  Evidence for the pathway: by sequence model

Sub-pathway: pyridoxal 5'-phosphate from pyridoxine 5'-phosphate
Step 1 of 1: Pyridoxine/pyridoxamine 5'-phosphate oxidase, gene pdxH (Bfl370), UniProt Q7VR53, EC 1.4.3.5
  pyridoxamine 5'-phosphate + O2 + H2O = pyridoxal 5'-phosphate + H2O2 + NH4(+) [RHEA:15817]
  pyridoxine 5'-phosphate + O2 = pyridoxal 5'-phosphate + H2O2 [RHEA:15149]
  Cofactors: FMN
  Evidence for the pathway: by sequence model
